Pathway figure: Regulation of smooth muscle cell contraction
Paper: Therapeutic potential of RhoA/Rho kinase inhibitors in pulmonary hypertension. M Oka, et al. Br J Pharmacol. 2008 Oct;155(4):444-454. PMC2579659, F1
Possible Homo sapiens genes, matched automatically to the figure's text: PLCD3, PLCB1, PLCB2, NMUR1, PLCG2, PPP1R12A, MLC1, PLCB4, RHOA, PLCE1, EDN1, PLCD1, PLCG1, RHOD, PLCB3, PLCD4, PLCZ1

Caption: Regulation of smooth muscle cell contraction. Vascular smooth muscle contraction is determined primarily by the balance in activities of Ca2+/calmodulin-dependent myosin light chain kinase (MLCK, contraction) and Ca2+-independent MLC phosphatase (MLCP, relaxation). G-protein-coupled receptor (GPCR) agonists (ET-1, endothelin-1; 5-HT, serotonin; TXA2, thromboxane A2; and so on) not only activate MLCK, but also inactivate MLCP by activation of RhoA/Rho kinase pathway and/or activation of the MLCP-inhibitor protein CPI-17 (not shown) to cause smooth muscle cell contraction. In some instances, Rho kinase activation can also induce Ca2+signalling, and Ca2+ signals can activate RhoA/Rho kinase. IP3, inositol 1,4,5-triphosphate; PLC; MYPT1, regulatory myosin-binding subunit of MLCP (modified from Nagaoka et al. (2005) Am J Respir Crit Care Med 171: 494–499).
